Reaction catalysed:
- Releases a C-terminal residue, which may be hydrophobic or positively charged
Cofactors recorded on its proteins: Zn(2+) (3)

Swiss-Prot proteins (3 in 3 organisms):
- Saccharothrix mutabilis subsp. capreolus (Streptomyces capreolus): P39041
- Streptomyces griseus: scpD (P18143)
- Thermoactinomyces vulgaris: cpt (P29068)

This is EC 3.4.17.18, carboxypeptidase T.
Class: Hydrolases (EC 3.-.-.-) > Acting on peptide bonds (peptidases) (EC 3.4.-.-) > Metallocarboxypeptidases (EC 3.4.17.-)
Comments:
- Belongs to peptidase family M14.
